dexamethasone acetate
Danio rerio, Comparative Toxicogenomics Database, MeSH C018038

Effects on cell and tissue processes:
- dexamethasone acetate results in decreased pronephric glomerulus morphogenesis, in Embryo, Nonmammalian, Kidney Glomerulus (PMID 38964340)
- dexamethasone acetate results in decreased pronephros development, in Embryo, Nonmammalian, Pronephros (PMID 38964340)
